DENND5B: pathway-derived functional interactions
Reactome functional interaction network. Organism: Homo sapiens.

- DENND5B acts on [catalysis] CHM, CHML, GDI1, GDI2, RAB39A.